Operon: ywzC to ywgA operon
Species: Bacillus subtilis 168
Database: SubtiWiki

Genes in order:
1. ywzC (BSU_37610): unknown
2. ywfO (BSU_37600): unknown
3. ywgA (BSU_37590): unknown
